Reaction: 1-20:5(5Z,8Z,11Z,14Z,17Z)-2-lysophosphatidylcholine (MNXM1091654) + (8Z,11Z,14Z)-eicosatrienoyl-CoA (MNXM1104037) = Phosphatidylcholine(20:5(5Z,8Z,11Z,14Z,17Z)/20:3(8Z,11Z,14Z)) (MNXM1093804) + CoA (MNXM727276)
Not balanced or not checked.
Compounds:
- 1-20:5(5Z,8Z,11Z,14Z,17Z)-2-lysophosphatidylcholine (MNXM1091654; biggM:1agpc205)
- (8Z,11Z,14Z)-eicosatrienoyl-CoA (MNXM1104037; chebi:74264), C41H64N7O17P3S, charge -4, SMILES CCCCC/C=C\C/C=C\C/C=C\CCCCCCC(=O)SCCNC(=O)CCNC(=O)[C@H](O)C(C)(C)COP(=O)([O-])OP(=O)([O-])OC[C@H]1O[C@@H](N2C=NC3=C2N=CN=C3N)[C@H](O)[C@@H]1OP(=O)([O-])[O-]
- Phosphatidylcholine(20:5(5Z,8Z,11Z,14Z,17Z)/20:3(8Z,11Z,14Z)) (MNXM1093804; biggM:pc205n3203n6)
- CoA (MNXM727276; chebi:57287), C21H32N7O16P3S, charge -4, SMILES CC(C)(COP(=O)([O-])OP(=O)([O-])OC[C@H]1O[C@@H](N2C=NC3=C2N=CN=C3N)[C@H](O)[C@@H]1OP(=O)([O-])[O-])[C@@H](O)C(=O)NCCC(=O)NCCS

The same reaction in each source database:
- BiGG: Coenzyme A + Phosphatidylcholine(20:5(5Z,8Z,11Z,14Z,17Z)/20:3(8Z,11Z,14Z)) = Dihomo-gamma-linolenyl coenzyme A + 1-20:5(5Z,8Z,11Z,14Z,17Z)-2-lysophosphatidylcholine

Names: 2-lysophosphatidylcholine O-acyl transferase (20:5(5Z,8Z,11Z,14Z,17Z)/20:3(8Z,11Z,14Z))

Source identifiers: BiGG LPCAT_EPA_DGLA_sn2_c
MetaNetX MNXR159244
